MNXR187106: reaction in the MetaNetX namespace

Reaction: 2alpha-hydroxy-ent-isokaurene (MNXM1372179) + Flavin (MNXM729101) + H2O (WATER) = ent-isokaurene (MNXM2822) + Reduced flavin (MNXM728242) + O2 (MNXM735438)
Not balanced or not checked.
Compounds:
- 2alpha-hydroxy-ent-isokaurene (MNXM1372179; seedM:cpd32071), C20H32O, charge 0, SMILES CC1=C[C@@]23CC[C@@H]4C(C)(C)C[C@H](O)C[C@@]4(C)[C@H]2CC[C@@H]1C3
- Flavin (MNXM729101; seedM:cpd11630), C12H9N4O2*, charge 0, SMILES [*]N1C2=CC(C)=C(C)C=C2N=C2C(=O)NC(=O)N=C21
- H2O (WATER; mnx:WATER), H2O, charge 0, SMILES [H]O[H]
- ent-isokaurene (MNXM2822; chebi:50783), C20H32, charge 0, SMILES CC1=C[C@@]23CC[C@@H]4C(C)(C)CCC[C@@]4(C)[C@@H]2CC[C@@H]1C3
- Reduced flavin (MNXM728242; seedM:cpd21035), C12H11N4O2*, charge 0, SMILES [*]N1C2=CC(C)=C(C)C=C2NC2C(=O)NC(=O)N=C21
- O2 (MNXM735438; chebi:15379), O2, charge 0, SMILES O=O

The same reaction in each source database:
- ModelSEED rxn46841: O2 + Reduced flavin + ent-Isokaurene = H2O + H+ + Flavin + 2alpha-hydroxy-ent-isokaurene
